Organism: Homo sapiens

Components:
1. ARID1A (AT-rich interactive domain-containing protein 1A, UniProt O14497)
2. ACTL6A (Actin-like protein 6A, UniProt O96019)
3. SMARCA4 (SWI/SNF-related matrix-associated actin-dependent regulator of chromatin subfamily A member 4, UniProt P51532)
4. ACTB (Actin, cytoplasmic 1, UniProt P60709)
5. SMARCB1 (SWI/SNF-related matrix-associated actin-dependent regulator of chromatin subfamily B member 1, UniProt Q12824)
6. SMARCD3 (SWI/SNF-related matrix-associated actin-dependent regulator of chromatin subfamily D member 3, UniProt Q6STE5)
7. SMARCC2 (SWI/SNF complex subunit SMARCC2, UniProt Q8TAQ2)
8. DPF3 (Zinc finger protein DPF3, UniProt Q92784)
9. SMARCC1 (SWI/SNF complex subunit SMARCC1, UniProt Q92922)
10. SMARCD2 (SWI/SNF-related matrix-associated actin-dependent regulator of chromatin subfamily D member 2, UniProt Q92925)
11. SMARCE1 (SWI/SNF-related matrix-associated actin-dependent regulator of chromatin subfamily E member 1, UniProt Q969G3)
12. SMARCD1 (SWI/SNF-related matrix-associated actin-dependent regulator of chromatin subfamily D member 1, UniProt Q96GM5)

Disease: Coffin-Siris syndrome (CSS) [MONDO:0015452]: a rare congenital multi-systemic genetic disorder characterized by aplasia or hypoplasia of the distal phalanx or nail of the fifth digit, developmental delay, intellectual disability, coarse facial features, and other variable clinical manifestations.; Intellectual disability-sparse hair-brachydactyly syndrome [MONDO:0011053]: a very rare condition of unknown etiology consisting of short stature, hypotrichosis, brachydactyly with cone-shaped epiphyses, epilepsy and severe mental delay. After the initial delineation of this syndrome by Nicolaides and Baraitser in 1993, only five more patients were published in the literature up to now.; Cancer [MONDO:0004992]: a variety of mutations in several subunits can cause a wide range of cancers. Mutations in the BGM homologue BRG1 (P51532) are particularly linked to tumorigenesis.
EC: 3.6.4
PDB structures: 5gjk
Evidence: biological system reconstruction evidence based on inference from background scientific knowledge used in manual assertion (ECO:0005547)
References: PMID 11790558, PMID 18809673, PMID 23644491, PMID 11073988, PMID 9843504, PMID 28408647, PMID 10884406, PMID 9845365, PMID 12620226

Complex: Muscle cell-specific SWI/SNF ATP-dependent chromatin remodeling complex, ACTL6A-ARID1A-SMARCA4 variant
Complex Portal accession: CPX-1222
Also called: muscle cell-specific SWI/SNF ATP-dependent chromatin remodelling complex; muscle cell-specific mammalian SWI/SNF complex; muscle cell-specific SWI/SNF ATP-dependent chromatin remodeling complex; muscle cell-specific BAF ATP-dependent chromatin remodelling complex; muscle cell-specific SWI/SNF complex; muscle cell-specific SWItch/Sucrose Non-Fermentable complex; muscle cell-specific BAF complex; muscle cell-specific BRG1-associated factors complex; muscle cell-specific BRM-associated factors complex; muscle cell-specific mSWI/SNF complex

An ATP-dependent chromatin remodeling complex which is recruited to promoters and enhancers of target genes in muscle cells and alters chromatin structure. The precise process is undefined but the complex appears to reduce the superhelicity of the promoter region DNA around nucleosomes and may produce short DNA loops that are detached from the the nucleosomes, enabling access to the promoter region for a range of transcription factors and the pre-initiation complex (PIC). The complex also plays a role in double-strand break and nucleotide excision repair mechanisms and in the decatenation of newly replicated sister chromatids, a requirement for proper chromosome segregation during mitosis. Also targeted to chromatin by phosphatidylinositol-4,5-bisphosphate which promotes the complex binding to actin filaments. The complex additionally interacts with a range of nuclear receptors and the vitamin D receptor (VDR, P11473) via SMARCD subunits. SWI/SNF complexes containing DPF3 are specific to muscle cells where they play an essential role in the development of heart and skeletal muscle cells. Also found in brown adipocytes where they regulate gene-expression of brown fat-selective genes. Acts as transcriptional repressor of neuronal genes in non-neuronal cells by interacting with the REST repressor complex and histone deacetylases (HDACs). In this variant of the complex transcriptional repression is probably driven by the presence of the ARID1A subunit. The SWI/SNF complexes have been reported as consisting of 8 to 14 subunits. It is likely that the two ATPases, SMARCA2/BRM (CPX-1194) and SMARCA4/BRG1 (this complex) do not co-occur in the same complex. SMARCD1 (BAF60A) and SMARCD2 (BAF60B) also may not co-occur. The following proteins may be associated with SWI/SNF (BAF) complex variants, with one or more from each family present in any given complex: DPF2/BAF45D (Q92785), BRD9 (Q9H8M2), SS18 (Q15532), BCL11A (Q9H165), BCL11B (Q9C0K0), BCL7A (Q4VC05), BCL7B (Q9BQE9), BCL7C (Q8WUZ0). Mutations in several subunits affect tissue and developmental processes such as nervous system and cardiac development and maintenance of pluripotency resulting in tumorigenesis or the development of intellectual disorders.

Properties: MW approximately 2 MDa. May contain 2 instances of each subunit as calculated total MW for all subunits is approximately 1 MDa. While the complex is recruited to chromatin by lineage-specific transcription factors it also binds directly to the DNA via several of its subunits, such as ARID1A, SMARCB1 and SMARCE1. SMARCE1 also has DNA binding-bending activity. DPF3 specifically binds acetylated histones 3 and 4: H3K14ac, H3K9ac, H4K5ac, h4K8ac, H4K12ac and H4K16ac.

Gene Ontology: regulation of G1/S transition of mitotic cell cycle (GO:2000045); positive regulation of double-strand break repair (GO:2000781); regulation of nucleotide-excision repair (GO:2000819); SWI/SNF complex (GO:0016514); chromatin remodeling (GO:0006338); double-stranded DNA binding (GO:0003690); ATPase activity (GO:0016887); chromatin (GO:0000785); regulation of mitotic metaphase/anaphase transition (GO:0030071); ATP binding (GO:0005524); DNA binding, bending (GO:0008301); phosphatidylinositol-4,5-bisphosphate binding (GO:0005546); positive regulation of cell differentiation (GO:0045597); regulation of transcription from RNA polymerase II promoter (GO:0006357); regulation of G0 to G1 transition (GO:0070316); positive regulation of myoblast differentiation (GO:0045663); ATPase-dependent chromatin remodeler activity (GO:0140658)